Published model iMA945: Methionine Metabolism
Organism: an organism that the file does not name
12 reactions.
The model file names no subsystems; reactions are grouped by the subsystem or pathway that their identifiers have in BiGG, VMH, KEGG or MetaCyc, so a group may be only a fragment of its pathway.

1. S-adenosylhomocysteine nucleosidase, EC 3.2.2.9
   ahcys + h2o => ade + rhcys  (cytoplasm)

2. S-ribosylhomocysteine cleavage enzyme, EC 4.4.1.21
   rhcys => dhptd + hcys-L  (cytoplasm)

3. 4,5-dihydroxy-2,3-pentanedione cyclization (spontaneous)
   dhptd => h2o + hmfurn  (cytoplasm)

4. methionine synthase, EC 2.1.1.13
   5mthf + hcys-L => h + met-L + thf  (cytoplasm)

5. methionine adenosyltransferase, EC 2.5.1.6
   atp + h2o + met-L => amet + pi + ppi  (cytoplasm)

6. methionine oxidation (spontaneous)
   h2o2 + met-L => h2o + metsox-S-L  (cytoplasm)

7. L-methionine-S-oxide reductase, EC 1.8.4.13, 1.8.4.14
   metsox-S-L + trdrd => h2o + met-L + trdox  (cytoplasm)

8. methionine oxidation 2 (spontaneous)
   h2o2 + met-L => h2o + metsox-R-L  (cytoplasm)

9. L-methionine-R-sulfoxide reductase, EC 1.8.4.14
   metsox-R-L + trdrd => h2o + met-L + trdox  (cytoplasm)

10. homoserine O-succinyltransferase, EC 2.3.1.46
   hom-L + succoa => coa + suchms  (cytoplasm)

11. O-succinylhomoserine lyase (L-cysteine), EC 2.5.1.48
   cys-L + suchms => cyst-L + h + succ  (cytoplasm)

12. cystathionine b-lyase, EC 4.4.1.8
   cyst-L + h2o => hcys-L + nh4 + pyr  (cytoplasm)